microRNA: hsa-miR-8084
Species: Homo sapiens
Database: miRTarBase
Content: experimentally tested microRNA to target interactions; genes are those of the organism named

Weak evidence from HITS-CLIP, PMID 19536157 (2):
- NAV1 (neuron navigator 1)
- TAS2R4 (taste 2 receptor member 4)

Weak evidence from HITS-CLIP, PMID 23313552 (4):
DONSON, HS2ST1, STX16, TARP

Weak evidence from HITS-CLIP, PMID 23824327 (8):
- BBS9 (Bardet-Biedl syndrome 9)
- EMB (embigin)
- FAM216B (family with sequence similarity 216 member B)
- IGF2 (insulin like growth factor 2)
- INO80D (INO80 complex subunit D)
- MAP3K9 (mitogen-activated protein kinase kinase kinase 9)
- PTPN4 (protein tyrosine phosphatase non-receptor type 4)
- RAP2A (RAP2A, member of RAS oncogene family)

Weak evidence from HITS-CLIP, PMID 24906430 (3):
- RLN2 (relaxin 2)
- ENDOD1 (endonuclease domain containing 1)
- FAM241A (family with sequence similarity 241 member A)

Weak evidence from HITS-CLIP, PMID 27418678 (1):
- C21orf91 (chromosome 21 open reading frame 91)

Weak evidence from PAR-CLIP, PMID 20371350 (14):
PAWR, SPC25, BBX, MLLT10, YEATS4, PSD3, SHISA9, ABT1, MYBPC1, NHS, NUFIP2, OPHN1, HMGB1, ARPC3

Weak evidence from PAR-CLIP, PMID 21572407 (9):
- ROBO2 (roundabout guidance receptor 2)
- PMAIP1 (phorbol-12-myristate-13-acetate-induced protein 1)
- LINC00598 (long independently transcribed non-coding RNA 598)
- FBXO28 (F-box protein 28)
- CAMSAP2 (calmodulin regulated spectrin associated protein family member 2)
- CCT6A (chaperonin containing TCP1 subunit 6A)
- ZNF766 (zinc finger protein 766)
- SIGLEC14 (sialic acid binding Ig like lectin 14)
- SALL3 (spalt like transcription factor 3)

Weak evidence from PAR-CLIP, PMID 22012620 (7):
- INSL4 (insulin like 4)
- MAPK7 (mitogen-activated protein kinase 7)
- UNKL (unk like zinc finger)
- GDPD1 (glycerophosphodiester phosphodiesterase domain containing 1)
- FADS6 (fatty acid desaturase 6)
- PAK2 (p21 (RAC1) activated kinase 2)
- TRIM56 (tripartite motif containing 56)

Weak evidence from PAR-CLIP, PMID 22100165 (6):
- ACSL4 (acyl-CoA synthetase long chain family member 4)
- CDC14B (cell division cycle 14B)
- HELZ (helicase with zinc finger)
- N4BP2 (NEDD4 binding protein 2)
- NUDT21 (nudix hydrolase 21)
- ZNF621 (zinc finger protein 621)

Weak evidence from PAR-CLIP, PMID 22291592 (2):
CYP1A1 SDHC

Weak evidence from PAR-CLIP, PMID 23446348 (10):
- CFAP418 (cilia and flagella associated protein 418)
- DDIT4 (DNA damage inducible transcript 4)
- FERMT2 (FERM domain containing kindlin 2)
- GPATCH8 (G-patch domain containing 8)
- GPR137C (G protein-coupled receptor 137C)
- KLHL42 (kelch like family member 42)
- NIPA1 (NIPA magnesium transporter 1)
- TMEM106B (transmembrane protein 106B)
- TUBB2A (tubulin beta 2A class IIa)
- ZFHX4 (zinc finger homeobox 4)

Weak evidence from PAR-CLIP, PMID 23592263 (4):
- FOXL2 (forkhead box L2)
- ANKRD33B (ankyrin repeat domain 33B)
- DENND5B (DENN domain containing 5B)
- THBS1 (thrombospondin 1)

Weak evidence from PAR-CLIP, PMID 24398324 (14):
- CELF1 (CUGBP Elav-like family member 1)
- MED13 (mediator complex subunit 13)
- NRBP1 (nuclear receptor binding protein 1)
- QKI (QKI, KH domain containing RNA binding)
- XKR9 (XK related 9)
- FGF5 (fibroblast growth factor 5)
- BAG4 (BAG cochaperone 4)
- PARP15 (poly(ADP-ribose) polymerase family member 15)
- JUN (Jun proto-oncogene, AP-1 transcription factor subunit)
- ABI2 (abl interactor 2)
- PLCG1 (phospholipase C gamma 1)
- ZMAT3 (zinc finger matrin-type 3)
- AVPR1A (arginine vasopressin receptor 1A)
- CASP2 (caspase 2)

Weak evidence from PAR-CLIP, PMID 26701625 (6):
CSTF2, PKD1, PPP1R18, SESN1, SHOX2, TUBB

Weak evidence from PAR-CLIP, PMID 27292025 (5):
- CD9 (CD9 molecule)
- DNAJB9 (DnaJ heat shock protein family (Hsp40) member B9)
- MBD5 (methyl-CpG binding domain protein 5)
- OSTM1 (osteoclastogenesis associated transmembrane protein 1)
- RAP2C (RAP2C, member of RAS oncogene family)
